Etv6 (MGI:MGI:109336)
GO-CAM causal activity model. Organism: Mus musculus.

Annotated activities:
- Etv6 has DNA binding [direct assay: PMID 12527908]
- Etv6 has DNA-binding transcription factor activity [direct assay: PMID 12527908]
- Etv6 acts causally upstream of or within vitellogenesis [mutant phenotype: PMID 9250681]
- Etv6 acts causally upstream of or within regulation of DNA-templated transcription [direct assay: PMID 12527908]
- Etv6 acts causally upstream of or within neurogenesis [mutant phenotype: PMID 9250681]
- Etv6 acts causally upstream of or within mesenchymal cell apoptotic process [mutant phenotype: PMID 9250681]
- Etv6 acts causally upstream of or within cell differentiation [direct assay: PMID 12527908]
- Etv6 has protein binding; input Sin3a [physical interaction: PMID 12527908]